Pathway figure: Cellular loci involved in the development of brain arteriovenous malformations
Paper: Cellular loci involved in the development of brain arteriovenous malformations. Zahra Shabani, et al. Front Hum Neurosci. 2022;16:968369. PMC9532630, F1
Candidate Homo sapiens genes, from OCR of the figure and alias matching: KRAS, BRAF, BMP10, ENG
Candidate Mus musculus genes, from OCR of the figure and alias matching: Kras, Braf, Bmp10, Eng, Smad5, Smad1, Smad4

Caption: Signaling pathways involved in bAVM development. Right column: mechanisms implicated in HHT AVMs. BMP9/BMP10/TGFβ can regulate angiogenesis via interacting with ALK1/ENG to phosphorylate SMAD. Mutation of ALK1 or ENG reduces SMAD, leading to AVM development. Left column: mechanisms involved in sporadic bAVM. Mutations in genes of KRAS, BRAF pathway enhance the level of MEK and ERK and lead to bAVM development.
